decreased oocyte maturation
Key event 1837, AOP-Wiki

Level of organisation: Organ
Upstream events: Decreased plasma Cortisol level
Downstream events: decreased, Fertility

Part of:
- Inhibition of 11β-hydroxylase leading to decresed population trajectory (AOP 349, as key event)
- Emerging OPFRS reproductive outcome pathway (AOP 595, as key event)